Pathway figure: Gga-miR-302b-5p and gga-miR-302-3p miRNAs
Paper: Comparison of the MicroRNA Expression Profiles of Male and Female Avian Primordial Germ Cell Lines. Bence Lázár, et al. Stem Cells Int. 2018;2018:1780679. PMC6079386, F14
Possible Homo sapiens genes, matched automatically to the figure's text: TRPS1, E2F7, LATS2, NLK, ELK4, F2, TP53

Caption: Most important targets of gga-miR-302b-5p and gga-miR-302-3p miRNAs. The main molecular targets for the studied miRNAs have been presented. The molecular pathways and targets for gga-miR-302b-5p are on the left side and for gga-miR-302b-3p on the right side. MAKP signalling is responsible for maintaining pluripotency and proliferation in mammals. It can be activated by a series of intrinsic and extrinsic stimulatory signals. In chickens, gga-miR-302b-5p controls the proliferation rate via MAPK signalling. In the case of low-proliferating PGC cell lines, gga-miR-302b-3p expression was high. It can be assumed that the high gga-miR-302b-3p expression somehow causes downregulation of pathways promoting proliferation, thereby causing cell cycle arrest at the G1 stage. gga-miR-302b-5p was found to be highly expressed in high-proliferating PGC lines. Hence, it can be hypothesized that probably the high expression of gga-miR-302b-5p is contributed in controlling throughout its molecular targets in the MAPK signalling pathway. miR-302b-5p probably by inhibiting the MAPK pathway components can cause high proliferation rate in PGC lines, and miR-302a is responsible for the fast transition from the G1 to S phase in the cell cycle [].
